Organism: Homo sapiens

Complexes listed under this subunit:
1. [this subunit] x4 [PDB; PDB:5emo, PDB:5elr, PDB:5elt, PDB:5els, PDB:5el3]

Subunit: KHDRBS3